UTP20 (SGD:S000000100)
GO-CAM causal activity model. Organism: Saccharomyces cerevisiae S288C.

Annotated activities:
- UTP20 has mRNA binding [PMID 23222640]
- UTP20 acts in endonucleolytic cleavage in ITS1 to separate SSU-rRNA from 5.8S rRNA and LSU-rRNA from tricistronic rRNA transcript (SSU-rRNA, 5.8S rRNA, LSU-rRNA) [PMID 15590835]
- UTP20 acts in endonucleolytic cleavage in 5'-ETS of tricistronic rRNA transcript (SSU-rRNA, 5.8S rRNA, LSU-rRNA) [PMID 17652137]
- UTP20 acts in endonucleolytic cleavage to generate mature 5'-end of SSU-rRNA from (SSU-rRNA, 5.8S rRNA, LSU-rRNA) [PMID 17652137]
Other statements:
- UTP20 (located in cytoplasm) [PMID 17652137]
- UTP20 (located in nucleolus) [PMID 14562095]
- UTP20 (located in nucleoplasm) [PMID 17652137]
- UTP20 (part of 90S preribosome) [PMID 17652137]
- UTP20 (part of preribosome, small subunit precursor) [PMID 17652137]
- UTP20 (part of small-subunit processome) [PMID 15590835]
- endonucleolytic cleavage in 5'-ETS of tricistronic rRNA transcript (SSU-rRNA, 5.8S rRNA, LSU-rRNA)
- endonucleolytic cleavage in ITS1 to separate SSU-rRNA from 5.8S rRNA and LSU-rRNA from tricistronic rRNA transcript (SSU-rRNA, 5.8S rRNA, LSU-rRNA)
- endonucleolytic cleavage to generate mature 5'-end of SSU-rRNA from (SSU-rRNA, 5.8S rRNA, LSU-rRNA)